Possible Homo sapiens genes, matched automatically to the figure's text: IRF7, MYD88, TLR9, IRF3, TBK1, CGAS, IK, STAT1, JAK1, IFNAR1, TYK2, STAT2, IRF9, PML, ISG20, EPO
Possible Mus musculus genes, matched automatically to the figure's text: Irf7, Myd88, Tlr9, Irf3, Tbk1, Cgas, ba, Ik, Stat1, Jak1, Ifnar1, Tyk2, Stat2, Irf9, Pml, Isg20, Epo

Caption: Evasion of IFN-I-mediated innate immunity by PRV. Cytosolic DNA sensors, such as cGAS and TLR9, recognize double-stranded DNA in the cytosol and trigger IFN-I production through IRFs or NF-κB signal pathways. After secretion, IFN-I binds to its cognate receptor (IFNAR1 and IFNAR2) on the cell surface and induces the transcription of antiviral factors ISGs through JAK-STAT signal pathway. PRV encoded multiple proteins can target various steps involved in this process, including hijacking DNA-sensor-mediated viral recognition and subsequent signaling, disrupting JAK-STAT signaling or inhibiting specific ISGs. The black boxes indicate the PRV proteins that are confirmed to hijack IFN-I signal pathway. P, phosphrylation; Ub, ubiquitination.
Paper: Evasion of I Interferon-Mediated Innate Immunity by Pseudorabies Virus. Rui Zhang, et al. Front Microbiol. 2021;12:801257. PMC8712723, F1
Pathway figure: Evasion of I Interferon-Mediated Innate Immunity by Pseudorabies Virus
